Regulon: T-box(Ser) regulon
Species: Roseiflexus castenholzii DSM 13941
Database: RegPrecise 3
Biological process: Amino acid metabolism
Effector: Ser-tRNA
Regulator family: RF00230
Regulog: T-box(Ser) - Chloroflexia
Regulator type: RNA regulatory element
Size: 3 genes in 1 operons
Method: comparative genomics reconstruction; positions are relative to the first gene's start codon

Regulated operons:
Operon Cagg_1428-mutT-serS
  Element: GCCAATGACGGTGAC... at -392 (score 68.8)
  Cagg_1428 (Rcas_1496): NUDIX hydrolase
  mutT (Rcas_1495): Mutator mutT protein (7,8-dihydro-8-oxoguanine-triphosphatase) (EC 3.6.1.-)
  serS (Rcas_1494): Seryl-tRNA synthetase (EC 6.1.1.11)
